Ligand: Sez6l
Organism: Mus musculus
Protein name: Seizure 6-like protein

Receptors in cell-cell communication lists:
NONE: listed by Yuzwa 2016